Binding to ACE2 leads to SARS-CoV-2 cell entry
Key event relationship 2056, AOP-Wiki
Upstream event: Binding to ACE2
Downstream event: SARS-CoV-2 cell entry

Taxa (evidence): Homo sapiens (high)
Life stages: All life stages (high)
Sex: Unspecific (high)

Part of:
- Binding of SARS-CoV-2 to ACE2 receptor leading to acute respiratory distress associated mortality (AOP 320)
- Binding to ACE2 leading to thrombosis and disseminated intravascular coagulation (AOP 379)
- SARS-CoV-2 infection of olfactory epithelium leading to impaired olfactory function (short-term anosmia) (AOP 394)
- SARS-CoV-2 infection leading to hyperinflammation (AOP 406)
- Binding of SARS-CoV-2 to ACE2 in enterocytes leads to intestinal barrier disruption (AOP 422)
- Binding of SARS-CoV-2 to ACE2 leads to viral infection proliferation (AOP 430)
- Binding of SARS-CoV-2 to ACE2 leads to hyperinflammation (via cell death) (AOP 468)

Description:
This KER deals with the evidence supporting the individual weight that the surface protein of SARS-CoV-2 spike needs to bind:ACE2, and of being cleaved in two different sites, for viral entry to occur. Viral entry is essential for initiating a cascade of events leading to COVID19.

Evidence collection:
To develop this KER, the authors have gone through the literature that came out especially since SARS-CoV-2 was detected in humans up to July 2022 to find supporting evidence linking:
1) ACE2 essentiality for viral infection
2) Mechanisms that support viral entry
2.1) involvement of host proteases
2.2) viral proteins that interact with host components to promote viral entry
3) The initial delivery of SARS-CoV2 proteins and genome to the cells.

Weight of evidence:
Binding of SARS-CoV-2 S protein to ACE2 receptors present in the brain (endothelial, neuronal and glial cells) :
The highest ACE2 expression level in the brain was found in the pons and medulla oblongata in the human brainstem, containing the medullary respiratory centers, and this may in part explain the susceptibility of many COVID-19 patients to severe respiratory distress (Lukiw et al., 2020). High ACE2 receptor expression was also found in the amygdala, cerebral cortex and in the regions involved in cardiovascular function and central regulation of blood pressure including the sub-fornical organ, nucleus of the tractus solitarius, paraventricular nucleus, and rostral ventrolateral medulla (Gowrisankar and Clark 2016; Xia and Lazartigues 2010). The neurons and glial cells, like astrocytes and microglia also express ACE-2, thus highlighting the vulnerability of the nervous system to SARS-CoV-2 infection. Additionally, they also express transmembrane serine protease 2 (TMPRSS2) and furin, which facilitate virus entry into the host (Jakhmola et al. 2020).
Once inside the brain, the virus can infect the neural cells, astrocytes, and microglia. These cells express ACE-2, thus initiating the viral budding cycle followed by neuronal damage and inflammation (Jakhmola et al. 2020). Specifically in the brain, ACE2 is expressed in endothelium and vascular smooth muscle cells (Hamming et al., 2004), as well as in neurons and glia (Gallagher et al., 2006; Matsushita et al., 2010; Gowrisankar and Clark, 2016; Xu et al., 2017; de Morais et al., 2018) (from Murta et al., 2020).
Astrocytes are the main source of angiotensinogen and express ATR1 and MasR; neurons express ATR1, ACE2, and MasR, and microglia respond to ATR1 activation (Shi et al., 2014; de Morais et al., 2018).
Binding of S protein to ACE2 receptors present in the intestines

Biological plausibility:
Upon binding of severe acute respiratory syndrome coronavirus-2 (SARS-CoV-2) to angiotensin-converting enzyme 2 (ACE2) on the surface of the host cells, SARS-CoV-2 enters inside the cells with an internalization mechanism.

Empirical evidence:
Infection with severe acute respiratory syndrome coronavirus 2 (SARS-CoV-2) is initiated by virus binding to the ACE2 cell-surface receptor (Nature 579, 270–273, 2020 ; J. Virol. 94, e00127-20; Nature 588, 327–330). The SARS-CoV-2 surface spike (S) protein mediates the binding to the receptor and requires 2 cleavage steps for viral entry to occur, as follows. The spike protein contains 1273 aminoacids divided into two subunits, S1 and S2. The subunits are cleaved by furin-like enzymes, as spike of sars-cov-2 contains an insertion 680SPRRAR↓SV687 forming a cleavage motif RxxR for furin-like enzymes at the boundary of S1/S2 subunits. In addition, there is a second cleavage site 808PSKPSKR|SFIEDL822 just before the fusion peptide that needs to occur for viral entry. The S1 subunit contains a receptor-binding domain (RBD) encompassing the receptor-binding motif (RBM) that binds ACE2. The S2 contains a fusion peptide (FP), that penetrates into cell membranes and mediates fusion between the viral and host membranes to release viral proteins and genome.

Uncertainties and inconsistencies:
When TMPRSS2 is not available, it is hypothesized that the virus may use alternative proteases to get in the cells either by fusion with the plasma membrane or entry via endosomes and fusion with endocytic membranes at low pH when proteases for priming become active, but the evidence is less robust (Jackson et al, 2022).

Known modulating factors:
Modulating Factor (MF) | MF Specification | Effect(s) on the KER | Reference(s)
Chemicals (weak evidence) | PFAS (PFOS, PFOA, PFNA, PFHxS, and GenX) | Short-term (10 days), high dose (20 mg/kg/day) exposure to PFOA leads to about 1.6 fold upregulation of the pulmonary mRNA level of Ace2 and to about 1.5 upregulation of the pulmonary mRNA level of Tmprss2 in CD1 mice. [1] Long-term (12 weeks) of an environmentally relevant PFAS mixture (PFOS, PFOA, PFNA, PFHxS, and GenX; each in 2 mg/l concentration) exposure leads to downregulation of pulmonary mRNA expression of Ace2 2.5-fold in C57BL/6 J male mice. A similar decreasing trend was observed in PFAS-exposed male mice for Tmprss2. [2] | 1. doi: 10.1016/j.toxrep.2021.11.014 2. doi: 10.1016/j.taap.2022.116284
Sex (strong evidence) | female sex (XX chromosomes) | ACE2 localizes to the X sex chromosome and displays a sex-dependent expression profile with higher expression in female than in male tissues [1,2]. Estradiol inhibits TMPRSS2, needed to facilitate SARS-CoV-2 entry into the cell [3]. Estrogen therapy has been shown to mitigate endoplasmic reticulum stress induced by SARS-CoV-2 invasion through activation of cellular unfold protein response and regulation of inositol triphosphate (IP3) and phospholipase C [4]. Different studies have also illustrated that estradiol increases the expression of ADAM17, leading to high-circulating soluble ACE2 potentially neutralizing SARS-CoV-2 and preventing its binding to mACE2. [5] Thus, Estradiol might reduce SARS-CoV-2 infectivity through modulation of cellular ACE2/TMPRSS2/ADAM17 axis expression. | 1. doi: 10.1177/1933719115597760 2. doi: 10.1016/j.mce.2015.11.004 3. doi: 10.1007/s11033-021-06390-1 4.doi: 10.1016/j.mehy.2020.110148 5. doi: 10.2217/pgs-2020-0092
Male sex (XY chromosomes) | Androgen receptors (ARs) play a key role in increasing transcription of TMPRSS2. This may explain the predominance of males to COVID-19 fatality and severity. [6] | 6. doi: 10.1073/pnas.2021450118
Age | Young/old people | ACE2 protein expression is increased with aging in several tissues [1], including lungs and particularly in patients requiring mechanical ventilation [2]. During aging, telomere dysfunction activates a DNA damage response leading to higher ACE2 expression. Thus, telomere shortening could contribute to make elderly more susceptible to SARS-CoV-2 infection [3]. | 1. doi: 10.1016/j.exger.2021.111507 2. doi: 10.1371/journal.pone.0247060 3. doi: 10.15252/embr.202153658
Lipids | Atherogenic dyslipidemia | Lipids, as important structural components of cellular and sub-cellular membranes, are crucial in the infection process [1]. Changes in intracellular cholesterol alter cell membrane composition, impacting structures such as lipid rafts, which accommodate many cell-surface receptors [2], including ACE2 and TMPRSS2 [3, 4]. In COVID-19. In an in vitro study, the depletion of membrane-bound cholesterol in ACE2-expressing cells led to a reduced infectivity of SARS-CoV [3]. In vitro, higher cellular cholesterol increased uptake of SARS-CoV-2 S protein; this effect was decreased with Methyl-beta-cyclodextrin, a compound which extracts cholesterol from cell membranes [5]. HDL scavenger receptor B type 1 (SR-B1), a receptor found in pulmonary and many other cells, could facilitate ACE2-dependent entry of SARS-CoV-2 [6]. | 1. doi: 10.1001/jama.2020.12839 2. doi: 10.3389/fcell.2020.618296 3. doi: 10.1016/j.bbrc.2008.02.023 4. doi: 10.1096/fj.202000654R 5. doi: 10.1101/2020.05.09.086249 6.doi: 10.1038/s42255-020-00324-0 7.doi: 10.1016/j.bbalip.2020.158849 8.doi: 10.1016/j.obmed.2020.100283 9. doi: 10.3390/ijms21103544 10.doi: 10.1101/2020.04.16.20068528
Obesity | In COVID-19. ACE2 is highly expressed in adipose tissue, thus excess adiposity may drive more infection (8). Obese patients have more adipose tissue and therefore more ACE2-expressing cells [9]. SARS-CoV-2 dysregulates lipid metabolism in the host and the effect of such dysregulated lipogenesis on the regulation of ACE2, specifically in obesity [10]. Lung epithelial cells infected with SARS-CoV-2 showed upregulation of genes associated with lipid metabolism [11], including the SOC3 gene. A mouse model of diet-induced obesity showed higher Ace2 expression in the lungs, which negatively correlated with the expression sterol response element binding proteins 1 and 2 (SREBP) genes. Suppression of Srebp1 showed a significant increase in Ace2 expression in the lung. Lipids, including fatty acids, could interact directly with SARS-CoV-2 influencing spike configuration and modifying the affinity for ACE2 and thus its infectivity [12]. The dysregulated lipogenesis and the subsequently high ACE2 expression in obese patients might be one mechanism underlying the increased risk for severe complications [10].
Vitamin D (moderate evidence) | Vitamin D deficiency | Vitamin D administration enhanced mRNA expression of VDR and ACE2 in a rat model of acute lung injury [1]. In particular, vitamin D upregulates the soluble ACE2 form [2]. Thus, low vitamin D status may impair the trapping protective mechanism of soluble ACE2 [3]. Furthermore, vitamin D deficiency has been shown to reduce the expression of antimicrobial peptides (-defensin, cathelicidin), which act against enveloped viruses [4,5]. In COVID-19. Decreased sACE2 and cellular viral defense might be some mechanisms explaining how low vitamin D modulate SARS-CoV-2 infectibility. | 1. doi: 10.1016/j.injury.2016.09.025 2. doi: 10.1152/ajplung.00071.2009 3. doi: 10.3390/ijms22105251 4. doi: 10.1007/s11154-021-09679-5 5. doi: 10.1080/14787210.2021.1941871
Gut microbiota | Gut dysbiosis (alteration of gut microbiota) | Some evidence shows that gut microbiota influences Ace2 expression in the gut. Colonic Ace2 expression decreased significantly upon microbial colonization in mice and rats [1,2]. Coprobacillus enrichment was associated with severe COVID-19 in patients [3] and was shown to upregulate colonic ACE2 in mice [4]. The abundance of Bacteroides species was associated with reduced ACE2 expression in the murine gut [4] and negatively correlated with fecal SARS-CoV-2 load [3,5]. Thus, gut dysbiosis might lead to higher levels of ACE2 in the gut, potentially increasing the ability of SARS-CoV-2 to enter enterocytes. | 1. doi: 10.1080/19490976.2021.1984105 2. doi: 10.1161/HYPERTENSIONAHA.120.15360 3.doi: 10.1053/j.gastro.2020.05.048 4.doi: 10.1016/j.cell.2017.01.022 5. doi: 10.1016/j.tifs.2020.12.009
Genetic factors | | Polymorphisms inducing amino acid residue changes of ACE2 in the binding interface would influence affinity for the viral S protein. Evidence exists that K353 and K31 in hACE2, the main hotspots that form hydrogen bonds with the main chain of N501 and Q493 in receptor-binding motif respectively, play a role in tightly binding to the S protein of SARS-CoV-2 [1]. Around the twenty natural ACE2 variants, three alleles of 17 variants were found to affect the attachment stability [2]. Thus, the ACE2 variants modulating the interaction between the virus and the host have been reported to be rare, consistently with the overall low appearance of ACE2 polymorphisms. In this context, it is key to approach both the ACE2 genotypes and the clinical descriptions of the phenotypes in a population-wide manner, in order to better understand how ACE2 variations are relevant in the susceptibility for SARS-CoV-2 infection [3]. In addition, since ACE2 is X-linked, the rare variants that enhance SARS-CoV-2 binding are expected to increase susceptibility to COVID-19 in males [4]. On the other hand, the X-chromosome inactivation of the female causes a “mosaic pattern”, which might be an advantage for females in terms of reduced viral binding [5]. TMPRSS2 single-nucleotide polymorphisms (SNPs) were associated with a frequent “European haplotype” [6], which not observed in Asians, is suggested to upregulate TMPRSS2 gene expression in an androgen-specific way. Thus, there is a need for in vitro validation studies to assess the involvements of population-specific SNPs of both ACE2 and TMPRSS2 in susceptibility toward SARS-CoV-2 infection. The occurrence of a pandemic is related to the genetics of the infecting agent. In the case of SARS-CoV-2, through genomic surveillance it is possible to track the spread of SARS-CoV-2 lineages and variants, and to monitor changes to its genetic code that can influence viral entry and production. Consequently, genomic surveillance is crucial to understand how mutations occurring on SARS-CoV-2 genome influence and drive the pandemic [7]. For example, a recent study [8] highlights that through genomic surveillance it is possible to trace co-infections by distinct SARS-CoV-2 genotypes, which are expected to have a different impact on factors modulating COVID-19. Genomic surveillance of SARS-CoV-2 is able to reveal tremendous genomic diversity [9], and coupled with language models and machine learning approaches, contributes to predicting the impact of mutations (such as those occurring in the spike protein), and thus can better address challenging aspects, like an estimation of the efficacy of therapeutic treatments [10]. | [1] doi: 10.1080/07391102.2020.1796809 [2] doi: 10.1002/jmv.26126 [3] doi: 10.1038/s42003-021-02030-3 [4] doi: 10.1101/2020.04.05.026633 [5] doi: 10.3390/ijms21103474 [6] doi: 10.18632/aging.103415 [7] doi: 10.1038/s41588-022-01033-y [8] doi: 10.1038/s41598-022-13113-4 [9] doi:10.1371/journal.pone.0262573 [10] doi: 10.3389/fgene.2022.858252
Therapeutic intervention against COVID-19 | Casirivimab, Imdevimab and Sotrivimab | Are monoclonal antibodies designed to recognize and attach to two different sites of the Receptor-Binding Domain (RBD) of the S protein of SARS-CoV-2, blocking the virus to enter cells [1,2,3]. | 1) 10.1056/NEJMoa2035002 2) EMA Starts Rolling Review of REGN-COV2 Antibody Combination (Casirivimab / Imdevimab). EMA 2021. Available online: https://www.ema.europa.eu/en/news/ema-starts-rolling-review-regn-cov2-antibody-combination-casirivimab-imdevimab (accessed on 12 May 2022) 3) EMA Starts Rolling Review of Sotrovimab (VIR-7831) for COVID-19. EMA 2021. Available online: https://www.ema.europa.eu/en/news/ema-starts-rolling-review-sotrovimab-vir-7831-covid-19 (accessed on 12 May 2022)
| Heparin | Interacts directly with viral particles and has been shown to bind to the SARS-CoV-2 S1 Spike RBD, causing significant protein architecture alteration, impacting infectivity [1,2]. | 1) 10.3389/fmed.2021.615333 2) 10.1055/s-0040-1721319
Air pollution | | Air pollution induces Increased expression of ACE2 which may result in increased viral entry and coronavirus production. Increased ACE2 expression has been reported in the respiratory system in response to air pollution exposure (1-4). Increased expression may affect susceptibility to SARS-CoV-2 infection. Similarly, some constituents of air pollution (PM, ozone) have been reported to increase the expression of TMPRSS2 (3, 5-6). | 1) https://doi.org/10.1186/s12989-015-0094-4 2) 10.1016/j.burns.2015.04.010 3) 10.1016/j.envres.2021.110722 4) 10.3390/ijerph17155573 5) 10.1186/s12989-021-00404-3 6) https://doi.org/10.1038/s41598-022-04906-8
Pre-existing heart failure | | ACE2 mRNA and protein levels, as well as enzymatic activity, were shown to be upregulated in explanted hearts from patients with end-stage HF, as well as in the HF rat model [1-3]. Myocytes, fibroblasts, vascular smooth muscle cells, pericytes [4] and endothelial cells of the coronaries [5] express ACE2, while myocytes in patients suffering from heart disease exhibit higher ACE2 expression [6]. Pericytes - the mural cells lining microvasculature, interacting with endothelial cells notably to maintain microvascular stability - exhibited the strongest ACE2 expression in HF patients [7], rendering these cells involved in the coronary vasculature of the myocardium, more susceptible to infection. Furthermore, SARS-CoV-2 infects and replicates in pericytes, and a decrease in their numbers follows [8]. Patients with pre-existing HF showed increased ACE2 levels in myocytes and pericytes, having thereby higher risk of heart injury [7, 9]. In addition, sACE2 levels are higher in HF patients [10, 11] and sACE2 activity is increased in HF [12]. In contrast to a protective role of sACE2, it has been proposed that viral binding to circulating sACE2 forms SARS-CoV-2/sACE2 complexes, which might mediate infection of cells in distal tissues [13]; hence, pre-existing HF might disseminate SARS-CoV-2 infection. Interestingly, the increase in sACE2 activity is associated with HF with reduced ejection fraction (HFrEF) but not with HF with preserved ejection fraction (HFpEF), suggesting (i) a rather complex role of HF in regulating ACE2-mediated infection by SARS-CoV-2 [10] and (ii) the potential of sACE2 activity to be used as a biomarker to distinguish between the two HF types. Lastly, it is noteworthy that Khoury et al. provided evidence in a different direction, by showing that ADAM17 and TMPRSS2 [14] expression levels are downregulated in a HF rat model, thus potentially conferring a protective role against infection by SARS-CoV-2 in HF [3]. | 1: https://doi.org/10.1186/1741-7015-2-19 2: https://doi.org/10.1161/01.CIR.0000094734.67990.99 3: https://onlinelibrary.wiley.com/doi/10.1111/jcmm.16310#:~:text=https%3A//doi.org/10.1111/jcmm.16310 4: https://doi.org/10.1161/CIRCULATIONAHA.120.047911 5: https://doi.org/10.1152/ajpheart.00331.2008 6: https://doi.org/10.1093/eurheartj/ehaa311 7: https://doi.org/10.1093/cvr/cvaa078 8: https://doi.org/10.21203/rs.3.rs-105963/v1 9: https://doi.org/10.1016/j.jacbts.2020.06.007 10: https://doi.org/10.1177/1470320316668435 11: https://doi.org/10.1093/eurheartj/ehaa697 12: https://doi.org/10.1002/jmv.27144 13: https://doi.org/10.1002/rmv.2213 14: https://doi.org/10.1016/j.cell.2020.02.052
Diet | Chemicals in foods affect ACE2 expression | Geranium and lemon oils were found to reduce in vitro ACE2 activity and expression, as well as ACE2 and TMPRSS2 mRNA levels [207]. Several molecular modelling and docking studies indicate the potential for compounds found in garlic [208], turmeric (curcumin) [209], thyme and oregano (carvacrol) [210], green tea [211] and other plant foods (quercetin) [212] to inhibit binding of SARS-CoV-2. Pelargonidin, found in red and black berries, was shown to dose-dependently block SARS-CoV-2 binding to ACE2, reduce SARS-CoV-2 replication in vitro and reduce ACE2 expression [213]. Quercetin and related compounds inhibit recombinant human ACE2 activity [214] at physiologically relevant concentrations in vitro. In a human crossover study, 30-day supplementation with resveratrol decreased ACE2 in adipose tissue [216], potentially attenuating an increased risk for infection and viral replication in humans with obesity. In vitro, resveratrol inhibited the replication of SARS-CoV-2 [217]. | 207: http://doi.org/10.3390/plants9060770 208: http://doi.org/10.1021/acsomega.0c00772 209: http://doi.org/10.1007/s13337-020-00598-8 210: http://doi.org/10.1080/07391102.2020.1772112 211: http://doi.org/10.1080/07391102.2020.1779818 212: http://doi.org/10.18632/aging.103001 213: http://doi.org/10.1016/j.bcp.2021.114564 214: http://doi.org/10.1021/acs.jafc.0c05064 216: http://doi.org/10.1080/21623945.2021.1965315 217: http://doi.org/10.1002/ptr.6916

Taxonomic applicability:
This KER applies to humans in all life stages and all sexes.

References:
COVID19 References related to CNS:
de Morais SDB, et al. Integrative Physiological Aspects of Brain RAS in Hypertension. Curr Hypertens Rep. 2018 Feb 26; 20(2):10.
Gallagher PE, et al. Distinct roles for ANG II and ANG-(1-7) in the regulation of angiotensin-converting enzyme 2 in rat astrocytes. Am J Physiol Cell Physiol. 2006 Feb; 290(2):C420-6.
Gowrisankar YV, Clark MA. Angiotensin II regulation of angiotensin-converting enzymes in spontaneously hypertensive rat primary astrocyte cultures. J Neurochem. 2016 Jul; 138(1):74-85.
Hamming I et al. Tissue distribution of ACE2 protein, the functional receptor for SARS coronavirus. A first step in understanding SARS pathogenesis. J Pathol. 2004 Jun;203(2):631-7.
Jakhmola S, et al. SARS-CoV-2, an Underestimated Pathogen of the Nervous System. SN Compr Clin Med. 2020.
Lukiw WJ et al. SARS-CoV-2 Infectivity and Neurological Targets in the Brain. Cell Mol Neurobiol. 2020 Aug 25;1-8.
Matsushita T, et al. CSF angiotensin II and angiotensin-converting enzyme levels in anti-aquaporin-4 autoimmunity. J Neurol Sci. 2010 Aug 15; 295(1-2):41-5.
Murta et al. Severe Acute Respiratory Syndrome Coronavirus 2 Impact on the Central Nervous System: Are Astrocytes and Microglia Main Players or Merely Bystanders? ASN Neuro. 2020. PMID: 32878468
Shi A, et al. Isolation, purification and molecular mechanism of a peanut protein-derived ACE-inhibitory peptide. PLoS One. 2014; 9(10):e111188.
Xia, H. and Lazartigues, E. Angiotensin-Converting Enzyme 2: Central Regulator for Cardiovascular Function. Curr. Hypertens. 2010 Rep. 12 (3), 170– 175
References in general:
Benton DJ, Wrobel AG, Xu P, Roustan C, Martin SR, Rosenthal PB, Skehel JJ, Gamblin SJ. Receptor binding and priming of the spike protein of SARS-CoV-2 for membrane fusion. Nature. 2020 Dec;588(7837):327-330. doi: 10.1038/s41586-020-2772-0.
Jackson CB, Farzan M, Chen B, Choe H. Mechanisms of SARS-CoV-2 entry into cells. Nat Rev Mol Cell Biol. 2022 Jan;23(1):3-20. doi: 10.1038/s41580-021-00418-x.
Wan Y, Shang J, Graham R, Baric RS, Li F. Receptor Recognition by the Novel Coronavirus from Wuhan: an Analysis Based on Decade-Long Structural Studies of SARS Coronavirus. J Virol. 2020 Mar 17;94(7):e00127-20. doi: 10.1128/JVI.00127-20.
Zhou, P., Yang, XL., Wang, XG. et al. A pneumonia outbreak associated with a new coronavirus of probable bat origin. Nature 579, 270–273 (2020). doi: 10.1038/s41586-020-2012-7